Automatic matches of the figure's words to Homo sapiens gene names (unchecked): EGF, PTEN, SRC, PDK1, GSK3B, ZEB2, ZEB1, PALS1, PATJ, SPARC

Caption: RAS signaling cascade and EMT: Growth factors including EGF, FGF, HGF, VEGF, PDGF, IGF act through RTKs and activate PI3K–AKT, RAS-RAF-MEK-ERK MAPK and SRC signaling cascade. RAS-RAF-MEK-ERK MAPK being the major signaling pathway promotes EMT by increasing the expression of EMT –activating transcription factors and mesenchymal proteins, repressing the expression of epithelial proteins thereby facilitates cell motility and invasion. EMT: Epithelial mesenchymal transition; EMT-ATFs: EMT-activating transcription factors; RTKs: Receptor tyrosine kinases; FGF: Fibroblast growth factor; HGF: Hepatocyte growth factor; PDGF: Platelet derived growth factor; IGF: Insulin growth factor; VEGF: Vascular endothelial growth factor; PI3K-AKT: Phosphoinositide 3’kinase- Protein kinase B; SRC: tyrosine protein kinase; RAF: Rapidly accelerated fibrosarcoma; MEK: Mitogen activated protein kinase (MAPK)/ extracellular signal regulated kinase; ERK: extracellular signal regulated kinase; MAPK: Mitogen activated protein kinase
Paper: Mechanistic regulation of epithelial-to-mesenchymal transition through RAS signaling pathway and therapeutic implications in human cancer. Kiran Tripathi, et al. J Cell Commun Signal. 2018 Sep;12(3):513-527. PMC6039341, F3
Pathway figure: RAS signaling cascade and EMT: Growth factors including EGF, FGF, HGF, VEGF, PDGF, IGF act through RTKs and activate PI3K–AKT, RAS-RAF-MEK-ERK MAPK and SRC signaling cascade
